EC 5.1.3.37: mannuronan 5-epimerase (BRENDA) (part 1 of 2)
Reaction: [mannuronan]-beta-D-mannuronate = [alginate]-alpha-L-guluronate
Class: Isomerases > Racemases and epimerases > Acting on carbohydrates and derivatives
Synonyms: AlgE1, AlgE2, AlgE3, AlgE4, AlgE5, AlgE6, AlgE7, algG, alginate epimerase, C5-mannuronan epimerase, c5epi, ManC5-E, mannuronan C5-epimerase, MC5E, MEP13, MEP13-C5, MEP18, MEP18-C5, Mep2, MEP2-C5, MEP21, MEP21-C5, MEP25, MEP25-C5, MEP26, MEP26-C5, MEP27, MEP27-C5, MEP28, MEP28-C5, MEP29, MEP29-C5, Mep4, MEP4-C5, Mep6, MEP6-C5, Mep7, MEP7-C5, poly(beta-D-mannuronate) C5 epimerase 4
KEGG pathways: Fructose and mannose metabolism
MetaCyc pathways: alginate biosynthesis I (algal); alginate biosynthesis II (bacterial)
BRENDA pathways: alginate biosynthesis

Protein:
- Pseudomonas aeruginosa, Azotobacter vinelandii [Jerga 2006a, Jerga 2006b, Skjak-Braek 1982, Skjak-Braek 1985, Ramstad 1997, Gimmestad 2006]
- algE1 (Q44494); Azotobacter vinelandii [Ertesvag 1999, Ertesvag 1998]
- algE1 (Q44494) (isoform AlgE1); Azotobacter vinelandii [Tondervik 2013]
- algE1 (Q44494), algE3 (Q44496) (algE1 (Q44494): isoform AlgE1; algE3 (Q44496): isoform AlgE3); Azotobacter vinelandii [Steigedal 2008]
- algE1 (Q44494), algE7 (Q9ZFG9) (algE7 (Q9ZFG9): bifunctional mannuronan C-5-epimerase and alginate lyase, reaction of EC 4.2.2.3); Azotobacter vinelandii [Svanem 2001]
- algE4 (Q44493); Azotobacter vinelandii [Campa 2004, Sletmoen 2004, Hartmann 2006, Hoidal 1999, Aachmann 2006, Rozeboom 2008]
- algE4 (Q44493), algE6 (Q9ZFH0); Azotobacter vinelandii [Buchinger 2014]
- algE4 (Q44493), algE6 (Q9ZFH0) (algE6 (Q9ZFH0): isoform AlgE6); Azotobacter vinelandii [Sletmoen 2005]
- algE5 (Q44492), algE4 (Q44493), algE1 (Q44494), algE2 (Q44495), algE3 (Q44496), algE7 (Q9ZFG9), algE6 (Q9ZFH0); Azotobacter vinelandii [Stanisci 2018]
- algE6 (Q9ZFH0) (isoform AlgE6); Azotobacter vinelandii [Andreassen 2011]
- algG (P59828); Pseudomonas fluorescens [Morea 2001]
- algG (P59828) (isoform AlgG); Pseudomonas fluorescens [Gimmestad 2003]
- algG (Q51371) (isoform AlgG); Pseudomonas aeruginosa, Pseudomonas aeruginosa ATCC 15692 [Franklin 1994]
- algG (Q887Q3); Pseudomonas syringae pv. tomato, Pseudomonas syringae pv. tomato DC3000 [Wolfram 2014]
- c5epi (A8CEP1); Saccharina japonica [Inoue 2016]
- MEP28 (D7FSX3), MEP25 (D7FWW1), MEP7 (D7FXE4), MEP21 (D7G1G1), MEP18 (D7G257), MEP6 (D7G340), MEP27 (D7G651), MEP27 (D7G652), MEP13 (D7G8D9), MEP4 (D8LC73), MEP2 (D8LD45), MEP26 (D8LL67) (MEP28 (D7FSX3): MEP28; MEP25 (D7FWW1): MEP25; MEP7 (D7FXE4): MEP7; MEP21 (D7G1G1): MEP21; MEP18 (D7G257): MEP18; MEP6 (D7G340): MEP6; MEP27 (D7G651), MEP27 (D7G652): MEP27 central and C-terminal; MEP13 (D7G8D9): MEP13; MEP4 (D8LC73): MEP4; MEP2 (D8LD45): MEP2; MEP26 (D8LL67): MEP26); Ectocarpus siliculosus [Fischl 2016]

Reaction and mechanism:
- [mannuronan]-beta-D-mannuronate = [alginate]-alpha-L-guluronate (beta-elimination mechanism); Pseudomonas aeruginosa [Jerga 2006b]

Natural substrates and products:
- effect of ManC5-Es on alginate structures, overview. Alginate in brown algae is first formed as a polysaccharide chain containing mannuronic acid residues only. These are subsequently transformed by the ManC5-E into guluronic acid residues, generating distinct patterns arranged in regions of MM-, GG- and MG-blocks (beta-D-mannuronic acid (M) and alpha-L-guluronic acid (G) residues). Patterns containing large stretches of adjacent guluronic acid residues (GG-blocks) form structured interchain associations in the presence of Ca2+ ions. These interchain junctions have the so-called egg-box conformation and are responsible for the gelling properties of alginate and cell-wall strengthening; Ectocarpus siliculosus [Fischl 2016]
- effect of ManC5-Es on alginate structures, overview. Alginate in brown algae is first formed as a polysaccharide chain containing mannuronic acid residues only. These are subsequently transformed by the ManC5-E into guluronic acid residues, generating distinct patterns arranged in regions of MM-, GG- and MG-blocks (beta-D-mannuronic acid (M) and alpha-L-guluronic acid (G) residues). Patterns containing large stretches of adjacent guluronic acid residues (GG-blocks) form structured interchain associations in the presence of Ca2+ ions. These interchain junctions have the socalled egg-box conformation and are responsible for the gelling properties of alginate and cell-wall strengthening; Ectocarpus siliculosus [Fischl 2016]
- [mannuronan]-beta-D-mannuronate <=> [alginate]-alpha-L-guluronate; Saccharina japonica, Azotobacter vinelandii, Ectocarpus siliculosus [Inoue 2016, Stanisci 2018, Fischl 2016, Buchinger 2014]

Substrates and products:
- Ca2+-induced gel precipitation assay. 1H-NMR spectroscopy of rSjC5-VI-treated polyM reveals alternate epimerization of beta-D-mannuronic acid to alpha-L-guluronic acid for the MC5E activity in eukaryotes. Gelation is enhanced by changes in the M/G ratio. The optimum in vitro polyM concentration is determined at 0.25%; Saccharina japonica [Inoue 2016]
- alginate binding ability of the R-modules of AlgE4 by NMR and isothermal titration calorimetry, overview. Titration of the R-modules with defined alginate oligomers shows strong interaction between AlgE4R and both oligo-M and MG; Azotobacter vinelandii [Buchinger 2014]
- alginate binding ability of the R-modules of AlgE6 by NMR and isothermal titration calorimetry, overview. Titration of the R-modules with defined alginate oligomers shows no interaction between these oligomers and the individual R-modules from AlgE6. Acombination of all three R-modules from AlgE6 shows weak interaction with long M-oligomers; Azotobacter vinelandii [Buchinger 2014]
- alginates from Durvillea antarctica, Lessonia nigrescens, Laminaria hyperborea and a bacterial mannuronan are epimerized. The enzyme converts the M blocks into MGM sequences leaving the G-blocks intact; Azotobacter vinelandii [Hartmann 2006]
- all the mannuronan C5-epimerases of Azotobacter vinelandii show differences in substrate specificity and concentration of calcium ions needed for full activity; Azotobacter vinelandii [Stanisci 2018]
- all the mannuronan C5-epimerases of Azotobacter vinelandii show differences in substrate specificity and concentration of calcium ions needed for full activity. AlgE4 acts processively by sliding along the alginate chain and epimerizing every second residue, generating alternating MG-sequences. Epimerization of calcium-alginate gel beads and of oxidized/reduced polyM and acetylated alginate by recombinant enzyme, overview. The enzyme is tested on internally gelled high-M calcium-alginate cylinders; Azotobacter vinelandii [Stanisci 2018]
- all the mannuronan C5-epimerases of Azotobacter vinelandii show differences in substrate specificity and concentration of calcium ions needed for full activity. Epimerization of calcium-alginate gel beads and of oxidized/reduced polyM and acetylated alginate by recombinant enzyme, overview. The enzyme is tested on internally gelled high-M calcium-alginate cylinders, AlgE6 and AlgE64 show a gradient in the G-content which decreases from the outer wall towards the core of the cylinder, while AlgE6A gives the same degree of epimerization across the whole gel cylinder. GG-dyads content also follows the same trend; Azotobacter vinelandii [Stanisci 2018]
- all the mannuronan C5-epimerases of Azotobacter vinelandii show differences in substrate specificity and concentration of calcium ions needed for full activity. Epimerization of calcium-alginate gel beads and of oxidized/reduced polyM and acetylated alginate by recombinant enzyme, overview. The enzyme is tested on internally gelled high-M calcium-alginate cylinders: AlgE1 shows a gradient in the G-content which decreases from the outer wall towards the core of the cylinder. GG-dyads content also follows the same trend; Azotobacter vinelandii [Stanisci 2018]
- enzyme exhibits a non-random mode of action when acting on mannuronan and alginates of various monomeric compositions. On average 10 residues are epimerised for each enzyme-substrate encounter. A hexameric oligomer is the minimum size to accommodate activity. For hexa-, hepta- and octameric substrates the third M residue from the nonreducing end is epimerised first; Azotobacter vinelandii [Campa 2004]
- epimerization reaction is detected only when acetyl groups are removed from the poly-D-mannuronate substrate, suggesting that AlgG epimerization activity in vivo may be sensitive to acetylation of the D-mannuronan residues; Pseudomonas aeruginosa, Pseudomonas aeruginosa ATCC 15692 [Franklin 1994]
- isoform AlgE7 degrades M-rich alginates and a relatively G-rich alginate from the brown algae Macrocystis pyrifera most effectively, producing oligomers of 4 (mannuronan) to 7 units. The sequences cleaved are mainly G-MM and/or G-GM. G-moieties dominate at the reducing ends even when mannuronan is used as substrate, so the AlgE7 lyase/epimerase probably stimulates the lyase pathway, indicating a complex interplay between the two activities; Azotobacter vinelandii [Svanem 2001]
- subatrate specificity and change of blockiness of the active recombinant His-tagged catalytic domain is analyzed by NMR study, overview; Ectocarpus siliculosus [Fischl 2016]
- the enzyme either slides along the alginate chain during catalysis or recognizes a pre-existing G residue as a preferred substrate in its consecutive attacks; Azotobacter vinelandii [Hoidal 1999]
- the minimal substrate contains 9 monosaccharide residues. Tracts of adjacent guluronate residues are readily formed. The reaction reaches an apparent equilibrium when the guluronate composition of the polymer is 75%; Pseudomonas aeruginosa [Jerga 2006a]
- [alginate]-beta-D-mannuronate -> [alginate]-alpha-L-guluronate; Azotobacter vinelandii [Hartmann 2006]
- [alginate]-beta-D-mannuronate -> [alginate]-alpha-L-guluronate (alginate, isolated from Azotobacter vinelandii, contains 95% of D-mannuronic acid and 5% of L-guluronic acid residues); Azotobacter vinelandii [Skjak-Braek 1982]
- [alginate]-beta-D-mannuronate -> [alginate]-alpha-L-guluronate (product: during epimerization of alginate, the fraction of GMG blocks increases linearly as a function of the total fraction of G residues and comparably much faster than that of MMG blocks); Azotobacter vinelandii [Hoidal 1999]
- [alginate]-beta-D-mannuronate -> [alginate]-alpha-L-guluronate (product: reaction product of AlgE1 is a mixture of blocks of continuous G residues (G-blocks) and blocks containing alternating M and G residues (MG-blocks)); Azotobacter vinelandii [Ertesvag 1998]
- [mannuronan]-beta-D-mannuronate -> [alginate]-alpha-L-guluronate; Azotobacter vinelandii [Campa 2004]
- [mannuronan]-beta-D-mannuronate -> [alginate]-alpha-L-guluronate (product: isoform AlgG acts as a polymer-level mannuronan C5-epimerase); Pseudomonas aeruginosa, Pseudomonas aeruginosa ATCC 15692 [Franklin 1994]
- [mannuronan]-beta-D-mannuronate -> [alginate]-alpha-L-guluronate (product: very efficient conversion of poly(mannuronic acid) into a polymer containing 42% of guluronic acid); Azotobacter vinelandii [Skjak-Braek 1985]
- [mannuronan]-beta-D-mannuronate <=> [alginate]-alpha-L-guluronate (product: initial binding of the polymeric substrate to the enzyme is followed by a slow step that aligns the substrate more precisely for reaction. The substrate is moved into register with active site residues before catalysis took place. Release of the product also is slow); Pseudomonas aeruginosa [Jerga 2006b]
- hepta(beta-(1->4)-D-mannuronate)acid -> ? (poor substrate); Azotobacter vinelandii [Campa 2004]
- hexa(beta-(1->4)-D-mannuronate) -> ? (poor substrate); Azotobacter vinelandii [Campa 2004]
- octa(beta-(1->4)-D-mannuronate) -> ?; Azotobacter vinelandii [Campa 2004]

Metals and ions:
- no Ca2+ ions required for activity, and the Ca2+-alginate complex is not a substrate for the enzyme; Pseudomonas aeruginosa [Jerga 2006a]
- no effect by 1 mM of Mg2+, Sr2+, Li+, and Ba2+; Saccharina japonica [Inoue 2016]
- Ca2+ (absolutely required, optimum concentration 1 mM); Azotobacter vinelandii [Skjak-Braek 1985]
- Ca2+ (required for activity, all the mannuronan C5-epimerases of Azotobacter vinelandii show differences in concentration of calcium ions needed for full activity, overview); Azotobacter vinelandii [Stanisci 2018]
- Ca2+ (required, enhances gelation by 1.7fold following rSjC5-VI activity); Saccharina japonica [Inoue 2016]
- Ca2+ (required, optimum concentration 0.8 mM. The Ca2+ requirement of domain AlgE1-1 is much higher (optimum around 3 mM) than that of whole AlgE1, while domain AlgE1-2 needs slightly more Ca2+ than AlgE1 for optimal activity); Azotobacter vinelandii [Ertesvag 1998]
- Ca2+ (required, optimum concentration 1-3 mM); Azotobacter vinelandii [Hoidal 1999]
- Ca2+ (the epimerization reaction is Ca2+ dependent, and both the A and R modules bind this cation. The R modules appear to reduce the Ca2+ concentration needed for full activity and also stimulate the reaction rate when positioned both N- and C-terminally); Azotobacter vinelandii [Ertesvag 1999]
- Mg2+ (at Ca2+ concentrations lower than optimum, the addition of Sr2+ or Mg2+ has a stimulatory effect, but Mg2+ is not able to substitute for Ca2+ when no calcium is added); Azotobacter vinelandii [Ertesvag 1998]
- NaCl (activates best at 300 mM); Saccharina japonica [Inoue 2016]
- Sr2+ (may partly substitute for Ca2+. At Ca2+ concentrations lower than optimum, the addition of Sr2+ or Mg21 has a stimulatory effect); Azotobacter vinelandii [Ertesvag 1998]
- Sr2+ (may substitute for Ca2+ with an efficiency of about 30%); Azotobacter vinelandii [Hoidal 1999]

Activators (+):
- no effect by 1 mM EDTA, and 5 mM 2-mercaptethanol; Saccharina japonica [Inoue 2016]

Inhibitors (-):
- no effect by 1 mM EDTA, and 5 mM 2-mercaptethanol; Saccharina japonica [Inoue 2016]
- EDTA (1 mM, complete loss of activity); Azotobacter vinelandii [Hoidal 1999]
- NaCl (additions up to 0.1 M do not reduce the activity much, at 0.5 M NaCl less than 10% of the activity is retained); Azotobacter vinelandii [Hoidal 1999]
- Zn2+ (1.5 mM, complete inhibition); Azotobacter vinelandii [Hoidal 1999]

KM:
- the Km decreases from 80 microM for substrate containing fewer than 15 residues to 4 microM for substrate containing over 100 residues, pH 7.3; Pseudomonas aeruginosa [Jerga 2006a]
- 0.018 mM for [alginate]-beta-D-mannuronate (pH 6.8, 37°C); Azotobacter vinelandii [Hoidal 1999]
- 0.62 mM for [mannuronan]-beta-D-mannuronate (pH 6.8, 30°C, presence of 8.6 mM Ca2+); Azotobacter vinelandii [Skjak-Braek 1985]
- 0.9 mM for [mannuronan]-beta-D-mannuronate (pH 6.8, 30°C, presence of 0.68 mM Ca2+); Azotobacter vinelandii [Skjak-Braek 1985]

kcat:
- the maximum velocity of the reaction increases from 0.0018 per s to 0.0218 per s as the substrate size increases from 10 to 20 residues, and no additional increase in kcat is observed for substrates up to 100 residues in length, pH 7.3, temperature not specified in the publication; Pseudomonas aeruginosa [Jerga 2006a]
- 14 s-1 for [alginate]-beta-D-mannuronate (pH 6.8, 37°C); Azotobacter vinelandii [Hoidal 1999]

Specific activity:
- 0.37 µmol/min/mg (catalytic domain AlgE1-1, pH 6.9, 37°C); Azotobacter vinelandii [Ertesvag 1998]
- 4.4 µmol/min/mg (catalytic domain AlgE1-2, pH 6.9, 37°C); Azotobacter vinelandii [Ertesvag 1998]
- 4.9 µmol/min/mg (pH 6.9, 37°C); Azotobacter vinelandii [Ertesvag 1998]

Function:
- alginate epimerases consist of catalytic and noncatalytic domains. The noncatalytic domains of AlgE4 and AlgE6 possess different alginate binding behavior despite highly similar structures. Noncatalytic subunits of AlgE6 and AlgE4 influence the product specificity of the catalytic domain; Azotobacter vinelandii [Buchinger 2014]
- the A-module is the minimal size for an active epimerase even though the active site is located in proximity of the N-terminus; Azotobacter vinelandii [Stanisci 2018]
- the A-module is the minimal size for an active epimerase even though the active site is located in proximity of the N-terminus. AlgE1 is larger than AlgE6 and has two catalytic active modules (A1 and A2); Azotobacter vinelandii [Stanisci 2018]
- transcript expression as a function of the developmental program of the brown alga, Ectocarpus sp.; Ectocarpus siliculosus [Fischl 2016]
- evolution (Ectocarpus contains a multigenic family of putative ManC5-Es. The genome sequence of Ectocarpus offers the opportunity to have access to a higher number of genes, and potentially proteins, 31 putative ManC5-E genes are analyzed. The ManC5-E family includes genes that are differentially regulated during the life cycle of Ectocarpus); Ectocarpus siliculosus [Fischl 2016]
- evolution (the bacterium Azotobacter vinelandii produces a family of seven secreted and calcium-dependent mannuronan C-5 epimerases (AlgE1-7)); Azotobacter vinelandii [Buchinger 2014]
- malfunction (reducing the size of AlgE6 influences the epimerization of modified alginates in solution. The A-module from AlgE6 seems to be more affected than AlgE64 at higher degree of oxidation); Azotobacter vinelandii [Stanisci 2018]
- metabolism (biosynthetic pathway of alginate and the alginate structure involving the enzyme, overview); Saccharina japonica [Inoue 2016]
- physiological function (alginate is produced as poly-M and then certain M residues are converted to G by epimerases acting on the polymer level. The alginate-producing bacterium Azotobacter vinelandii has one periplasmic epimerase, which incorporates single G residues into the alginate during secretion of the polymer. In addition, Azotobacter vinelandii produces seven extracellular C-5 alginate epimerases called AlgE1-7. Each of the epimerases convert mannuronic acid to guluronic acid in different patterns. The secreted and calcium-dependent mannuronan C-5 epimerases in Azotobacter vinelandii are responsible for epimerization of beta-D-mannuronic acid (M) to alpha-L-guluronic acid (G) in alginate polymers); Azotobacter vinelandii [Buchinger 2014]
- physiological function (alginate is produced as poly-M and then certain M residues are converted to G by epimerases acting on the polymer level. The alginate-producing bacterium Azotobacter vinelandii has one periplasmic epimerase, which incorporates single G residues into the alginate during secretion of the polymer. In addition, Azotobacter vinelandii produces seven extracellular C-5 alginate epimerases called AlgE1-7. Each of the epimerases converts mannuronic acid to guluronic acid in different patterns. The secreted and calcium-dependent mannuronan C-5 epimerases in Azotobacter vinelandii are responsible for epimerization of beta-D-mannuronic acid (M) to alpha-L-guluronic acid (G) in alginate polymers); Azotobacter vinelandii [Buchinger 2014]
- physiological function (an isoform algG deletion mutant produces predominantly an unsaturated disaccharide containing a 4-deoxy-L-erythro-hex-4-enepyranosyluronate residue at the nonreducing end and a mannuronic acid residue at the reducing end. The production of this dimer is the result of the activity of an alginate lyase, AlgL, whose in vivo activity is much more limited in the presence of AlgG. A strain expressing both an epimerase-defective and a wild-type epimerase produces two types of alginate molecules: one class being pure mannuronan and the other having the wild-type content of guluronic acid residues. This formation of two distinct classes of polymers in a genetically pure cell line can be explained if AlgG is part of a periplasmic protein complex); Pseudomonas fluorescens [Gimmestad 2003]
- physiological function (generation of a strain in which all the algE genes are inactivated by deletion (algE1-4 and algE1-7) or interruption (algE5). The shake flask-grown mutant strain produces a polymer containing less than 2% G (with periplasmic isoform algG still active), while wild-type alginates contain 25% G. Addition of proteases to growth medium results in a strong increase in the chain lengths of the alginates produced. The mutant strain is unable to form functional cysts. Single algE gene inactivations, with the exception of algE3, has no detected effect on cell growth, morphology or alginate structure); Azotobacter vinelandii [Steigedal 2008]
- physiological function (generation of a strain in which all the algE genes are inactivated by deletion (algE1-4 and algE6-7) or interruption (algE5). The shake flask-grown mutant strain produces a polymer containing less than 2% G (with periplasmic isoform algG still active), while wild-type alginates contain 25% G. Addition of proteases to growth medium results in a strong increase in the chain lengths of the alginates produced. The mutant strain is unable to form functional cysts. single isoform AlgE3 insertion mutants produce alginates with a G content as low as 8%, and contain almost no GG diads); Azotobacter vinelandii [Steigedal 2008]
- physiological function (in brown algae, the M/G ratio and the composition of blocks consisting of these residues varies based on several factors, including species, portion (blade, stipe, and rhizoid), season, growth conditions, and habitat. Analysis of expression and enzymatic characterization of brown algal MC5E(s)); Saccharina japonica [Inoue 2016]
- physiological function (mannuronan C5-epimerases (ManC5-Es) catalyze in brown algae the remodeling of alginate, a major cell-wall component which is involved in many biological functions in these organisms. ManC5-Es are present as large multigenic families in brown algae, likely indicating functional specificities and specializations. ManC5-Es control the distribution pattern of (1-4)-linked beta-D-mannuronic acid (M) and alpha-L-guluronic acid (G) residues in alginates, giving rise to widely different polysaccharide compositions and sequences, depending on tissue, season, age, or algal species. Alginate in brown algae is first formed as a polysaccharide chain containing mannuronic acid residues only. These are subsequently transformed by the ManC5-E into guluronic acid residues, generating distinct patterns arranged in regions of MM-, GG- and MG-blocks. Patterns containing large stretches of adjacent guluronic acid residues (GG-blocks) form structured interchain associations in the presence of Ca2+ ions. These interchain junctions have the socalled egg-box conformation and are responsible for the gelling properties of alginate and cell-wall strengthening); Ectocarpus siliculosus [Fischl 2016]
- physiological function (non-polar isoform algG knockout mutants of are defective in alginate production); Pseudomonas fluorescens [Morea 2001]

Localisation:
- extracellular; Azotobacter vinelandii [Steigedal 2008, Ertesvag 1999]
- extracellular (putative type I secretion system eexDEF is responsible for export of the AlgE-type mannuronan C-5-epimerases. In type I system disruption mutants, all AlgE epimerases are absent in culture supernatants. The wild-type strain produces alginate with about 20% guluronic acid, while the mutants produce almost pure mannuronan (<2% guluronic acid)); Azotobacter vinelandii [Gimmestad 2006]
- periplasm; Pseudomonas aeruginosa, Pseudomonas fluorescens, Pseudomonas syringae pv. tomato [Franklin 1994, Gimmestad 2003, Wolfram 2014]

Source tissue:
- immunohistochemic analysis and PCR enzyme expression analysis in brown algae; Saccharina japonica [Inoue 2016]
- microarray analysis of the abundance of ManC5-E transcripts in Ectocarpus sporophytes versus gametophytes, overview; Ectocarpus siliculosus [Fischl 2016]
- gametophyte; Ectocarpus siliculosus [Fischl 2016]
- sporophyte; Saccharina japonica, Ectocarpus siliculosus [Inoue 2016, Fischl 2016]

Post-translational modification:
- proteolytic modification (sequence containes a putative N-terminal signal sequence of 35 amino acids); Pseudomonas aeruginosa [Franklin 1994]
- proteolytic modification (sequence contains a N-terminal signal sequence); Pseudomonas fluorescens [Morea 2001]

Variants:
- a truncated form of isoform AlgE1 (AlgE1-1) is converted to a combined epimerase and lyase by replacing the 5'-798 base pairs in the algE1-1 gene with the corresponding A-module-encoding DNA sequence from algE7; Azotobacter vinelandii [Svanem 2001]
- a truncated form of isoform AlgE1 (AlgE1-1) is converted to a combined epimerase and lyase by replacing the 5'-798 base pairs in the algE1-1 gene with the corresponding A-module-encoding DNA sequence from bifunctional isoform algE7; Azotobacter vinelandii [Svanem 2001]
- construction of a variety of truncated forms of isoform AlgE1. An A module alone is sufficient for epimerization and module A1 catalyzes the formation of contiguous stretches of G residues in the polymer, while module A2 introduces single G residues. The epimerization reaction is Ca2+ dependent, and both the A and R modules bind this cation. The R modules appear to reduce the Ca2+ concentration needed for full activity and also stimulate the reaction rate when positioned both N- and C-terminally; Azotobacter vinelandii [Ertesvag 1999]
- construction of mutant enzymes that introduce a high level of G-blocks in poly(beta-(1->4)-D-mannuronate) more efficiently than the wild-type enzymes from Azotobacter vinelandii when employed for in vitro epimerization reactions. Shuffling of the genes encoding isoforms AlgE1 to AlgE6 leads to two epimerases that are more efficient in introducing G-blocks in poly(beta-(1->4)-D-mannuronate) than the naturally occurring enzymes, and one of these acts kinetically different than the G-block former AlgE6; Azotobacter vinelandii [Tondervik 2013]
- division of algE1 into two parts based on the modular type of structure, and expression of each part in Escherichia coli. AlgE1 contains two catalytic domains, AlgE1-1, which introduces both G-blocks and MG-blocks, and AlgE1-2, which only introduces MG-blocks. AlgE1-1 has a much lower specific activity than both AlgE1-2 and AlgE1; Azotobacter vinelandii [Ertesvag 1998]
- exchanging the R-modules between AlgE4 and AlgE6 resulted in a novel epimerase called AlgE64 with increased G-block forming ability compared with AlgE6; Azotobacter vinelandii [Buchinger 2014]
- mannuronan C5-epimerases (AlgE1-AlgE7) produced by Azotobacter vinelandii are able to convert beta-D-mannuronate to its epimer alpha-L-guluronate in alginates. The introduction of new G-blocks into the polymer by in vitro epimerization is a strategy to improve the mechanical properties of alginates as biomaterial. Epimerization is hampered when the substrate is modified or in the gelled state. Reducing the size of the epimerases enables the epimerization of otherwise inaccessible regions in the alginate polymer. Even though the reduction of the size affects the productive binding of epimerases to the substrate, and hence their activity, the smaller epimerases can more freely diffuse into calcium-alginate hydrogel and epimerize it; Azotobacter vinelandii [Stanisci 2018]
- mannuronan C5-epimerases (AlgE1-AlgE7) produced by Azotobacter vinelandii are able to convert beta-D-mannuronate to its epimer alpha-L-guluronate in alginates. The introduction of new G-blocks into the polymer by in vitro epimerization is a strategy to improve the mechanical properties of alginates as biomaterial. Epimerization is hampered when the substrate is modified or in the gelled state. Reducing the size of the epimerases enables the epimerization of otherwise inaccessible regions in the alginate polymer. Even though the reduction of the size affects the productive binding of epimerases to the substrate, and hence their activity, the smaller epimerases can more freely diffuse into calcium-alginate hydrogel and epimerize it. Construction of thehybrid enzyme AlgE6A with A-module, and the hybrid enzyme AlgE64 constituted by the Amodule from AlgE6 and the R-module from AlgE4, modular structure, overview. The A-module is the minimal size for an active epimerase, even though the active site is located in proximity of the N-terminus. Reducing the size of AlgE6 influences the epimerization of modified alginates in solution; Azotobacter vinelandii [Stanisci 2018]
- mannuronan C5-epimerases (AlgE1-AlgE7) produced by Azotobacter vinelandii are able to convert beta-D-mannuronate to its epimer alpha-L-guluronate in alginates. The introduction of new G-blocks into the polymer by in vitro epimerization is a strategy to improve the mechanical properties of alginates as biomaterial. Epimerization is hampered when the substrate is modified or in the gelled state. Reducing the size of the epimerases enables the epimerization of otherwise inaccessible regions in the alginate polymer. Even though the reduction of the size affects the productive binding of epimerases to the substrate, and hence their activity, the smaller epimerases can more freely diffuse into calcium-alginate hydrogel and epimerize it. Enzyme modular structure, overview; Azotobacter vinelandii [Stanisci 2018]
- D152G (mutation eliminates almost all of both the lyase and epimerase activities); Azotobacter vinelandii [Svanem 2001]
- D173E (54% residual activity); Azotobacter vinelandii [Rozeboom 2008]
- D178E (complete loss of activity); Azotobacter vinelandii [Rozeboom 2008]
- D178N (complete loss of activity); Azotobacter vinelandii [Rozeboom 2008]
- D317A (about 5% of wild-type activity); Pseudomonas syringae pv. tomato [Wolfram 2014]
- D320A (complete loss of activity); Pseudomonas syringae pv. tomato [Wolfram 2014]
- D368N (about 5% of wild-type activity); Pseudomonas syringae pv. tomato [Wolfram 2014]
- D452A (about 70% of wild-type activity); Pseudomonas syringae pv. tomato [Wolfram 2014]
- F122Y (65% residual activity); Azotobacter vinelandii [Rozeboom 2008]
- H154F (complete loss of activity); Azotobacter vinelandii [Rozeboom 2008]
- H154R (complete loss of activity); Azotobacter vinelandii [Rozeboom 2008]
- H319A (complete loss of activity); Pseudomonas syringae pv. tomato [Wolfram 2014]
- H339A (about 50% of wild-type activity); Pseudomonas syringae pv. tomato [Wolfram 2014]
- K117 R (24% residual activity); Azotobacter vinelandii [Rozeboom 2008]
- K117A (16% residual activity); Azotobacter vinelandii [Rozeboom 2008]
- K255A (8% residual activity); Azotobacter vinelandii [Rozeboom 2008]
- K255R (51% residual activity); Azotobacter vinelandii [Rozeboom 2008]
- K338A (about 90% of wild-type activity); Pseudomonas syringae pv. tomato [Wolfram 2014]
- P153A (10% residual activity); Azotobacter vinelandii [Rozeboom 2008]
- P153A/D173E (4% residual activity); Azotobacter vinelandii [Rozeboom 2008]

References:
[Svanem 2001] Svanem, B.I.; Strand, W.I.; Ertesvag, H.; Skjak-Braek, G.; Hartmann, M.; Barbeyron, T.; Valla, S. The catalytic activities of the bifunctional Azotobacter vinelandii mannuronan C-5-epimerase and alginate lyase AlgE7 probably originate from the same active site in the enzyme (2001), J. Biol. Chem., 276, 31542-31550.
[Campa 2004] Campa, C.; Holtan, S.; Nilsen, N.; Bjerkan, T.M.; Stokke, B.T.; Skjak-Braek, G. Biochemical analysis of the processive mechanism for epimerization of alginate by mannuronan C-5 epimerase AlgE4 (2004), Biochem. J., 381, 155-164.
[Jerga 2006a] Jerga, A.; Raychaudhuri, A.; Tipton, P.A. Pseudomonas aeruginosa C5-mannuronan epimerase: steady-state kinetics and characterization of the product (2006), Biochemistry, 45, 552-560.
[Jerga 2006b] Jerga, A.; Stanley, M.D.; Tipton, P.A. Chemical mechanism and specificity of the C5-mannuronan epimerase reaction (2006), Biochemistry, 45, 9138-9144.
[Tondervik 2013] Tondervik, A.; Klinkenberg, G.; Aachmann, F.L.; Svanem, B.I.; Ertesvag, H.; Ellingsen, T.E.; Valla, S.; Skjak-Braek, G.; Sletta, H. Mannuronan C-5 epimerases suited for tailoring of specific alginate structures obtained by high-throughput screening of an epimerase mutant library (2013), Biomacromolecules, 14, 2657-2666.
[Sletmoen 2004] Sletmoen, M.; Skjak-Braek, G.; Stokke, B.T. Single-molecular pair unbinding studies of mannuronan C-5 epimerase AlgE4 and its polymer substrate (2004), Biomacromolecules, 5, 1288-1295.
[Andreassen 2011] Andreassen, T; Buchinger, E.; Skjak-Braek, G.; Valla, S.; Aachmann, F.L. 1H, 13C and 15N resonances of the AlgE62 subunit from Azotobacter vinelandii mannuronan C5-epimerase (2011), Biomol. NMR Assign., 5, 147-149.
[Hartmann 2006] Hartmann, M.; Dentini, M.; Ingar Draget, K; Skjak-Braek, G. Enzymatic modification of alginates with the mannuronan C-5epimerase AlgE4 enhances their solubility at low pH (2006), Carbohydr. Polym., 63, 257-262.
[Skjak-Braek 1982] Skjak-Braek, G.; Larsen, BB. Purification of mannuronan C-5-epimerase by affinity chromatography on alginate-Sepharose (1982), Carbohydr. Res., 103, 137-140.
[Skjak-Braek 1985] Skjak-Braek, G.; Larsen, B. Biosynthesis of alginate: Purification and characterisation of mannuronan C-5-epimerase from Azotobacter vinelandii (1985), Carbohydr. Res., 139, 273-283.
[Sletmoen 2005] Sletmoen, M.; Skjak-Braek, G.; Stokke, B.T. Mapping enzymatic functionalities of mannuronan C-5 epimerases and their modular units by dynamic force spectroscopy (2005), Carbohydr. Res., 340, 2782-2795.
[Steigedal 2008] Steigedal, M.; Sletta, H.; Moreno, S.; Maerk, M.; Christensen, B.E.; Bjerkan, T.; Ellingsen, T.E.; Espin, G.; Ertesvag, H.; Valla, S.; Environ. Microbiol. 10, 1760-1770 (2008) The Azotobacter vinelandii AlgE mannuronan C-5-epimerase family is essential for the in vivo control of alginate monomer composition and for functional cyst formation
[Ramstad 1997] Ramstad, M.V.; Elingsen, T.E.; Levine, D.W. Determination of mannuronan C-5-epimerase activity in fermentation broth of Azotobacter vinelandii (1997), Enzyme Microb. Technol., 20, 308-316.
[Morea 2001] Morea, A.; Mathee, K.; Franklin, M.J.; Giacomini, A.; ORegan, M.; Ohman, D.E. Characterization of algG encoding C5-epimerase in the alginate biosynthetic gene cluster of Pseudomonas fluorescens (2001), Gene, 278, 107-114.
[Franklin 1994] Franklin, M.J.; Chitnis, C.E.; Gacesa, P.; Sonesson, A.; White, D.C.; Ohman, D.E. Pseudomonas aeruginosa AlgG is a polymer level alginate C5-mannuronan epimerase (1994), J. Bacteriol., 176, 1821-1830.
[Ertesvag 1999] Ertesvag, H.; Valla, S. The A modules of the Azotobacter vinelandii mannuronan-C-5-epimerase AlgE1 are sufficient for both epimerization and binding of Ca2+ (1999), J. Bacteriol., 181, 3033-3038.
[Gimmestad 2003] Gimmestad, M.; Sletta, H.; Ertesvag, H.; Bakkevig, K.; Jain, S.; Suh, S.J.; Skjak-Braek, G.; Ellingsen, T.E.; Ohman, D.E.; Valla, S. The Pseudomonas fluorescens AlgG protein, but not its mannuronan C-5-epimerase activity, is needed for alginate polymer formation (2003), J. Bacteriol., 185, 3515-3523.
[Gimmestad 2006] Gimmestad, M.; Steigedal, M.; Ertesvag, H; Moreno, S.; Christensen, B.E.; Espin, G.; Valla, V.S. Identification and characterization of an Azotobacter vinelandii type I secretion system responsible for export of the AlgE-type mannuronan C-5-epimerases (2006), J. Bacteriol., 188, 5551-5560.
[Ertesvag 1998] Ertesvag, H.; Hoidal, H.K.; Skjak-Braek, G.; Valla, S. The Azotobacter vinelandii mannuronan C-5-epimerase AlgE1 consists of two separate catalytic domains (1998), J. Biol. Chem., 273, 30927-30932.
[Hoidal 1999] Hoidal, H.K.; Ertesvag, H.; Skjak-Braek, G.; Stokke, B.T.; Valla, S. The recombinant Azotobacter vinelandii mannuronan C-5-epimerase AlgE4 epimerizes alginate by a nonrandom attack mechanism (1999), J. Biol. Chem., 274, 12316-12322.
[Aachmann 2006] Aachmann, F.L.; Svanem, B.I.; Guentert, P.; Petersen, S.B.; Valla, S.; Wimmer, R. NMR structure of the R-module: a parallel beta-roll subunit from an Azotobacter vinelandii mannuronan C-5 epimerase (2006), J. Biol. Chem., 281, 7350-7356.
[Rozeboom 2008] Rozeboom, H.J.; Bjerkan, T.M.; Kalk, K.H.; Ertesvag, H.; Holtan, S.; Aachmann, F.L.; Valla, S.; Dijkstra, B.W. Structural and mutational characterization of the catalytic A-module of the mannuronan C-5-epimerase AlgE4 from Azotobacter vinelandii (2008), J. Biol. Chem., 283, 23819-23828.
[Wolfram 2014] Wolfram, F.; Kitova, E.N.; Robinson, H.; Walvoort, M.T.; Codee, J.D.; Klassen, J.S.; Howell, P.L. Catalytic mechanism and mode of action of the periplasmic alginate epimerase AlgG (2014), J. Biol. Chem., 289, 6006-6019.
[Inoue 2016] Inoue, A.; Satoh, A.; Morishita, M.; Tokunaga, Y.; Miyakawa, T.; Tanokura, M.; Ojima, T. Functional heterologous expression and characterization of mannuronan C5-epimerase from the brown alga Saccharina japonica (2016), Algal Res., 16, 282-291 .
[Stanisci 2018] Stanisci, A.; Aarstad, O.A.; Tondervik, A.; Sletta, H.; Dypas, L.B.; Skjak-Braek, G.; Aachmann, F.L. Overall size of mannuronan C5-epimerases influences their ability to epimerize modified alginates and alginate gels (2018), Carbohydr. Polym., 180, 256-263 .
[Fischl 2016] Fischl, R.; Bertelsen, K.; Gaillard, F.; Coelho, S.; Michel, G.; Klinger, M.; Boyen, C.; Czjzek, M.; Herve, C. The cell-wall active mannuronan C5-epimerases in the model brown alga Ectocarpus From gene context to recombinant protein (2016), Glycobiology, 26, 973-983 .
[Buchinger 2014] Buchinger, E.; Knudsen, D.H.; Behrens, M.A.; Pedersen, J.S.; Aarstad, O.A.; Tondervik, A.; Valla, S.; Skjak-Braek, G.; Wimmer, R.; Aachmann, F.L. Structural and functional characterization of the R-modules in alginate C-5 epimerases AlgE4 and AlgE6 from Azotobacter vinelandii (2014), J. Biol. Chem., 289, 31382-31396 .